Processing of Spz Network from the Drosophila Signaling Pathway (SBML model, repository sybila/biodivine-boolean-models)

Publication: PMID 23868318

A limited number of signalling pathways are involved in the specification of cell fate during the development of all animals. Several of these pathways were originally identified in Drosophila. To clarify their roles, and possible cross-talk, we have built a logical model for the nine key signalling pathways recurrently used in metazoan development. In each case, we considered the associated ligands, receptors, signal transducers, modulators, and transcription factors reported in the literature. Implemented using the logical modelling software GINsim, the resulting models qualitatively recapitulate the main characteristics of each pathway, in wild type as well as in various mutant situations (e.g. loss-of-function or gain-of-function). These models constitute pluggable modules that can be used to assemble comprehensive models of complex developmental processes. Moreover, these models of Drosophila pathways could serve as scaffolds for more complicated models of orthologous mammalian pathways. Comprehensive model annotations and GINsim files are provided for each of the nine considered pathways.

Compartments: extracellular; cytosol

Species
- GramP_Bact: symbol S_10; in extracellular; fixed. Gram positive bacteria
- Nec: symbol S_11; in extracellular; fixed. necrotic (Nec) gene codes for the serine protease inhibitor (Serpin) SPN43Ac UniProt ID: Q6V6F8 Gene Name: nec
- DV_patterning: symbol S_14; in extracellular; fixed. This is an input node [1].
- GramN_Bact: symbol S_16; in extracellular; fixed. Gram negative bacteria
- Fungi: symbol S_17; in extracellular; fixed. Eukaryotic organism
- Pipe: symbol S_20; in extracellular; fixed. Heparan sulfate 2-O-sulfotransferase pipe UniProt ID: Q86BJ3
- Psh: symbol S_1; in cytosol; initial 0; levels 0-1. protease PSH (Persephone) UniProt ID: Q9VWU1 Gene Name: psh Gene ID: 32832
- GNBP3: symbol S_2; in cytosol; initial 0; levels 0-1. Gram-negative bacteria-binding protein 3 UniProt ID: Q9NHA8
- Sphinx: symbol S_3; in cytosol; initial 0; levels 0-1. Serine protease Sphinx 1 UniProt ID: Q8IQ79
- ModSP: symbol S_4; in cytosol; initial 0; levels 0-1. modular serine protease (modSP) UniProt ID: Q9VER6 Gene Name: mod SP Gene ID: 42032
- PGRP_SD: symbol S_5; in cytosol; initial 0; levels 0-1. Peptidoglycan-recognition protein SD UniProt ID: Q9VS97
- Viru_Fact: symbol S_6; in cytosol; initial 0; levels 0-1. Virulence Factor
- Ndl: symbol S_7; in cytosol; initial 0; levels 0-1. Serine protease nudel UniProt ID: P98159
- SPE: symbol S_8; in cytosol; initial 0; levels 0-1. Spatzle-processing enzyme (SPE) UniProt ID: Q9VCJ8
- GNBP1: symbol S_9; in cytosol; initial 0; levels 0-1. GNBP Glucan Recognition Protein 1 UniProt ID: B4PJ04 Gene Name: GNBP1 Gene ID: 4
- Gd: symbol S_12; in cytosol; initial 0; levels 0-1. Serine Protease Gd (gastrulation defective) UniProt ID: O62589 Gene Name: gd
- Easter: symbol S_13; in cytosol; initial 0; levels 0-1. Serine protease easter UniProt ID: P13582 Gene Name: Ea
- Spirit: symbol S_15; in cytosol; initial 0; levels 0-1. serine protease inhibitor response integrator UniProt ID: E6ZCQ9 Gene Name: Spirit Gene ID: 31797
- PGRP_SA: symbol S_18; in cytosol; initial 0; levels 0-1. Peptidoglycan-recognition protein SA UniProt ID: Q9VYX7
- DAP: symbol S_19; in cytosol; initial 0; levels 0-1. Diaminopimelic acid
- Spz: symbol S_21; in cytosol; initial 0; levels 0-1. Protein spaetzle of the Toll pathway ligand UniProt ID: P48607
- Snk: symbol S_22; in cytosol; initial 0; levels 0-1. Serine protease Snake UniProt ID: P05049 Gene Name: Snk
- Grass: symbol S_23; in cytosol; initial 0; levels 0-1. Grass (Gram-positive specific serine protease) UniProt ID: Q9VB68 Gene Name: Grass
- Spd: symbol S_24; in cytosol; initial 0; levels 0-1. Serine Protease Spheriod UniProt ID: Q04LF4

Logical rules
- Psh: level 1 if S_6 = 1 and not (S_11 = 1); otherwise 0
   inputs: Nec (inhibits), Viru_Fact (activates)
   Viru_fact positively regulates Psh [1, 2, 3, 4]. Nec inhibits Psh [1, 5].
- GNBP3: level 1 if S_17 = 1; otherwise 0
   inputs: Fungi (activates)
   Fungi activates GNBP3 [1]
- Sphinx: level 1 if S_23 = 1; otherwise 0
   inputs: Grass (activates)
   Grass positively regulates Sphinx [1]
- ModSP: level 1 if S_5 = 1 or S_18 = 1 or S_2 = 1 or S_9 = 1; otherwise 0
   inputs: PGRP_SD (activates), GNBP1 (activates), PGRP_SA (activates), GNBP3 (activates)
   PGRP_SD positively regulates ModSP [1]. PGRP_SA positively regulates ModSP [1, 2]. GNBP1 positively regulates ModSP [1, 2]. GNBP3 positively regulates ModSP [1, 2].
- PGRP_SD: level 1 if S_19 = 1; otherwise 0
   inputs: DAP (activates)
   DAP activates PGRP_SD [1, 2].
- Viru_Fact: level 1 if S_17 = 1 or S_10 = 1; otherwise 0
   inputs: Fungi (activates), GramP_Bact (activates)
   Fungi activates Viru_Fact [1]. GramP_Bact activates Viru_Fact [1].
- Ndl: level 1 if S_14 = 1; otherwise 0
   inputs: DV_patterning (activates)
   DV_patterning activates Ndl [1]
- SPE: level 1 if S_24 = 1 or S_3 = 1 or S_15 = 1 or S_1 = 1 or S_13 = 1; otherwise 0
   inputs: Psh (activates), Easter (activates), Spirit (activates), Spd (activates), Sphinx (activates)
   Easter positively regulates SPE [1]. Psh positively regulates SPE [1]. Spd positively regulates SPE [1]. Sphinx positively regulates SPE [1]. Spirit positively regulates SPE [1]
- GNBP1: level 1 if S_10 = 1; otherwise 0
   inputs: GramP_Bact (activates)
   GramP_Bact positively regulates GNBP1 [1]
- Gd: level 1 if S_7 = 1; otherwise 0
   inputs: Ndl (activates)
   Ndl positively regulates Gd [1, 2, 3].
- Easter: level 1 if S_22 = 1 and S_20 = 1; otherwise 0
   inputs: Pipe (activates), Snk (activates)
   Pipe in conjunction with Snk positively regulates Easter [1, 2, 3, 4]
- Spirit: level 1 if S_23 = 1; otherwise 0
   inputs: Grass (activates)
   Grass positively regulates Spirit [1, 2]
- PGRP_SA: level 1 if S_10 = 1; otherwise 0
   inputs: GramP_Bact (activates)
   GramP_Bact activates PGRP_SA [1, 2, 3].
- DAP: level 1 if S_16 = 1; otherwise 0
   inputs: GramN_Bact (activates)
   GramN_Bact negatively regulates Dap [1]
- Spz: level 1 if S_8 = 1; otherwise 0
   inputs: SPE (activates)
   SPE positively regulates Spz [1, 2, 3, 4].
- Snk: level 1 if S_12 = 1; otherwise 0
   inputs: Gd (activates)
   GD positively regulates Snk [1, 2, 3, 4].
- Grass: level 1 if S_4 = 1; otherwise 0
   inputs: ModSP (activates)
   ModSP positively regulates Grass [1]
- Spd: level 1 if S_23 = 1; otherwise 0
   inputs: Grass (activates)
   Grass positively regulates Spd [1, 2, 3].